FKBP8 (Homo sapiens): relations recorded in HumanCyc
These relations were computed from reaction records, so a cited paper may support only one of the underlying steps.

FKBP8 controls consumption of peptidylproline (omega=180).
FKBP8 controls production of peptidylproline (omega=0).